One subsystem of iIS312_Amastigote, a genome-scale metabolic model of Trypanosoma cruzi Dm28c: 2 reactions and 3 genes.

1. Stearoyl-CoA desaturase (n-C18:0CoA -> n-C18:1CoA)
   H+ + Nicotinamide adenine dinucleotide phosphate - reduced + O2 + Stearyl CoA n C180CoA -> 2 H2O + Nicotinamide adenine dinucleotide phosphate + Oleoyl CoA n C1819CoA  (cytosol)
   Genes: TCDM_09345 or TCDM_09541

2. Acetyl Coa carboxylase  mitochondrial, EC 6.4.1.2
   Acetyl-CoA + ATP C10H12N5O13P3 + Bicarbonate <-> ADP C10H12N5O10P2 + H+ + Malonyl CoA + Phosphate  (mitochondria)
   Genes: TCDM_08578

Subsystem: *Fatty Acid Synthesis